Organism: Homo sapiens

Regulation collected from pathway and interaction resources:
- Binding partners, no direction known: PPP1CA [HPRD, HuRI; PMID 11076525]

Intercellular roles and location: intracellular

Target: PPP1R2C
Identifier: O14990
Protein name: Protein phosphatase inhibitor 2 family member C